Peptidoglycan biosynthesis in Vibrio parahaemolyticus serotype O3:K6 (strain RIMD 2210633)

Class: Cell wall biogenesis

Member: D-alanine--D-alanine ligase, gene ddl (VPA0886), UniProt Q87HS0, EC 6.3.2.4
  2 D-alanine + ATP = D-alanyl-D-alanine + ADP + phosphate + H(+) [RHEA:11224]
  Cofactors: Mg(2+), Mn(2+)
  Location: Cytoplasm
  Function: Cell wall formation.
  Evidence for the pathway: by sequence model
Member: Phospho-N-acetylmuramoyl-pentapeptide-transferase, gene mraY (VP0457), UniProt Q87SG7, EC 2.7.8.13
  UDP-N-acetyl-alpha-D-muramoyl-L-alanyl-gamma-D-glutamyl-meso-2,6-diaminopimeloyl-D-alanyl-D-alanine + di-trans,octa-cis-undecaprenyl phosphate = di-trans,octa-cis-undecaprenyl diphospho-N-acetyl-alpha-D-muramoyl-L-alanyl-D-glutamyl-meso-2,6-diaminopimeloyl-D-alanyl-D-alanine + UMP [RHEA:28386]
  Cofactors: Mg(2+)
  Location: Cell inner membrane; Multi-pass membrane protein
  Function: Catalyzes the initial step of the lipid cycle reactions in the biosynthesis of the cell wall peptidoglycan: transfers peptidoglycan precursor phospho-MurNAc-pentapeptide from UDP-MurNAc-pentapeptide onto the lipid carrier undecaprenyl phosphate, yielding undecaprenyl-pyrophosphoryl-MurNAc-pentapeptide, known as lipid I.
  Evidence for the pathway: by sequence model
Member: Biosynthetic peptidoglycan transglycosylase, gene mtgA (VPA1617), UniProt Q87FR1, EC 2.4.99.28
  [GlcNAc-(1->4)-Mur2Ac(oyl-L-Ala-gamma-D-Glu-L-Lys-D-Ala-D-Ala)](n)-di-trans,octa-cis-undecaprenyl diphosphate + beta-D-GlcNAc-(1->4)-Mur2Ac(oyl-L-Ala-gamma-D-Glu-L-Lys-D-Ala-D-Ala)-di-trans,octa-cis-undecaprenyl diphosphate = [GlcNAc-(1->4)-Mur2Ac(oyl-L-Ala-gamma-D-Glu-L-Lys-D-Ala-D-Ala)](n+1)-di-trans,octa-cis-undecaprenyl diphosphate + di-trans,octa-cis-undecaprenyl diphosphate + H(+) [RHEA:23708]
  Location: Cell inner membrane; Single-pass membrane protein
  Evidence for the pathway: by sequence model
Member: UDP-N-acetylglucosamine 1-carboxyvinyltransferase, gene murA (VP2658), UniProt Q87LF4, EC 2.5.1.7
  phosphoenolpyruvate + UDP-N-acetyl-alpha-D-glucosamine = UDP-N-acetyl-3-O-(1-carboxyvinyl)-alpha-D-glucosamine + phosphate [RHEA:18681]
  Location: Cytoplasm
  Evidence for the pathway: by sequence model
Member: UDP-N-acetylenolpyruvoylglucosamine reductase, gene murB (VP2932), UniProt Q87KP5, EC 1.3.1.98
  UDP-N-acetyl-alpha-D-muramate + NADP(+) = UDP-N-acetyl-3-O-(1-carboxyvinyl)-alpha-D-glucosamine + NADPH + H(+) [RHEA:12248]
  Cofactors: FAD
  Location: Cytoplasm
  Evidence for the pathway: by sequence model
Member: UDP-N-acetylmuramate--L-alanine ligase, gene murC (VP0461), UniProt Q87SG3, EC 6.3.2.8
  UDP-N-acetyl-alpha-D-muramate + L-alanine + ATP = UDP-N-acetyl-alpha-D-muramoyl-L-alanine + ADP + phosphate + H(+) [RHEA:23372]
  Location: Cytoplasm
  Evidence for the pathway: by sequence model
Member: UDP-N-acetylmuramoylalanine--D-glutamate ligase, gene murD (VP0458), UniProt Q87SG6, EC 6.3.2.9
  UDP-N-acetyl-alpha-D-muramoyl-L-alanine + D-glutamate + ATP = UDP-N-acetyl-alpha-D-muramoyl-L-alanyl-D-glutamate + ADP + phosphate + H(+) [RHEA:16429]
  Location: Cytoplasm
  Function: Cell wall formation. Catalyzes the addition of glutamate to the nucleotide precursor UDP-N-acetylmuramoyl-L-alanine (UMA).
  Evidence for the pathway: by sequence model
Member: UDP-N-acetylmuramoyl-L-alanyl-D-glutamate--2,6-diaminopimelate ligase, gene murE (VP0455), UniProt Q87SG9, EC 6.3.2.13
  UDP-N-acetyl-alpha-D-muramoyl-L-alanyl-D-glutamate + meso-2,6-diaminopimelate + ATP = UDP-N-acetyl-alpha-D-muramoyl-L-alanyl-gamma-D-glutamyl-meso-2,6-diaminopimelate + ADP + phosphate + H(+) [RHEA:23676]
  Cofactors: Mg(2+)
  Location: Cytoplasm
  Function: Catalyzes the addition of meso-diaminopimelic acid to the nucleotide precursor UDP-N-acetylmuramoyl-L-alanyl-D-glutamate (UMAG) in the biosynthesis of bacterial cell-wall peptidoglycan.
  Evidence for the pathway: by sequence model
Member: UDP-N-acetylglucosamine--N-acetylmuramyl-(pentapeptide) pyrophosphoryl-undecaprenol N-acetylglucosamine transferase, gene murG (VP0460), UniProt Q87SG4, EC 2.4.1.227
  di-trans,octa-cis-undecaprenyl diphospho-N-acetyl-alpha-D-muramoyl-L-alanyl-D-glutamyl-meso-2,6-diaminopimeloyl-D-alanyl-D-alanine + UDP-N-acetyl-alpha-D-glucosamine = di-trans,octa-cis-undecaprenyl diphospho-[N-acetyl-alpha-D-glucosaminyl-(1->4)]-N-acetyl-alpha-D-muramoyl-L-alanyl-D-glutamyl-meso-2,6-diaminopimeloyl-D-alanyl-D-alanine + UDP + H(+) [RHEA:31227]
  Location: Cell inner membrane; Peripheral membrane protein; Cytoplasmic side
  Function: Cell wall formation. Catalyzes the transfer of a GlcNAc subunit on undecaprenyl-pyrophosphoryl-MurNAc-pentapeptide (lipid intermediate I) to form undecaprenyl-pyrophosphoryl-MurNAc-(pentapeptide)GlcNAc (lipid intermediate II).
  Evidence for the pathway: by sequence model
Member: Glutamate racemase, gene murI (VP2936), UniProt Q87KP1, EC 5.1.1.3
  L-glutamate = D-glutamate [RHEA:12813]
  Evidence for the pathway: by sequence model
